Traditional Chinese medicine for colorectal cancer treatment: potential targets and mechanisms of action
Traditional Chinese medicine for colorectal cancer treatment: potential targets and mechanisms of action. Jin-Fang Chen, et al. Chin Med. 2023;18:14. PMC9923939, F9

The active compounds of TCM and the Chinese herb formula act on the Hedgehog signaling pathway. QFG Qingjie Fuzheng granule. The figure was created by Figdraw (https://www.figdraw.com/static/index.html#/)

Text mining of the figure suggests these Homo sapiens genes: IHH, DHH, SHH, PTCH1, SMO, GLI2, GLI3, GLI1, KCTD11, MYC
Text mining of the figure suggests these Mus musculus genes: Ihh, Dhh, Shh, Ptch1, Smo, Gli2, Gli3, Gli1, Kctd11, Myc
